EIF5A hypusination in Halobacterium salinarum (strain ATCC 700922 / JCM 11081 / NRC-1) (Halobacterium halobium)

Class: Protein modification

Member: Probable deoxyhypusine synthase, gene dys (VNG_1432G), UniProt Q9HPX2, EC 2.5.1.46
  [eIF5A protein]-L-lysine + spermidine = [eIF5A protein]-deoxyhypusine + propane-1,3-diamine [RHEA:33299]
  Cofactors: NAD(+)
